Generation of Precursor Metabolite and Energy

ModelSEED biochemistry holds 603 reactions in this class.

Narrower classes: ; ; ; 2,3-Butanediol Degradation; Acetaldehyde Biosynthesis; Acetyl-CoA Biosynthesis; Aerobic Respiration; Anaerobic Respiration; Butanediol Biosynthesis; Chemoautotrophic Energy Metabolism; Dissimilatory Sulfate Reduction; Electron Transfer; Entner-Duodoroff Pathways; Fermentation of Pyruvate; Fermentation to Acetate; Fermentation to Alcohols; Fermentation to Butanoate; Fermentation to Lactate; Fermentation to Propanoate; Fermentation to Short-Chain Fatty Acids; Hydrogen Oxidation; Hydrogen Production; L-aspartate Degradation; L-serine Degradation; Pentose Phosphate Pathways; Pyruvate Fermentation to Acetate; Pyruvate Fermentation to Acetoin; Pyruvate Fermentation to Butanol; Pyruvate Fermentation to Ehanol; pyruvate fermentation to lactate; Pyruvate Fermentation to Propanoate; Sulfur Disproportionation; Tetrathionate Oxidation; Thiosulfate Disproportionation; Transport

Pathways whose reactions all fall in this class (275):
- (R,R)-butanediol biosynthesis (2 reactions)
- (R,R)-butanediol degradation (2 reactions)
- (S)-propane-1,2-diol degradation (5 reactions)
- (S,S)-butanediol biosynthesis (1 reactions)
- (S,S)-butanediol degradation (1 reactions)
- 1,2-propanediol biosynthesis from lactate (engineered) (6 reactions)
- 1,3-propanediol biosynthesis (engineered) (12 reactions)
- 1,5-anhydrofructose degradation (11 reactions)
- 1-butanol autotrophic biosynthesis (engineered) (33 reactions)
- 2-methylketone biosynthesis (6 reactions)
- 2-oxoglutarate decarboxylation to succinyl-CoA (3 reactions)
- 2-oxoisovalerate decarboxylation to isobutanoyl-CoA (3 reactions)
- 3-methylbutanol biosynthesis (engineered) (7 reactions)
- 4-aminobutanoate degradation II (2 reactions)
- 4-aminobutanoate degradation V (8 reactions)
- acetaldehyde biosynthesis I (1 reactions)
- acetaldehyde biosynthesis II (1 reactions)
- acetate and ATP formation from acetyl-CoA I (2 reactions)
- acetate and ATP formation from acetyl-CoA II (1 reactions)
- acetate conversion to acetyl-CoA (1 reactions)
- acetate formation from acetyl-CoA (succinate) (1 reactions)
- acetoacetate degradation (to acetyl CoA) (4 reactions)
- acetyl-CoA biosynthesis II (NADP-dependent pyruvate dehydrogenase) (1 reactions)
- acetyl-CoA biosynthesis III (from citrate) (1 reactions)
- acetyl-CoA fermentation to butanoate II (8 reactions)
- acetylene degradation (5 reactions)
- aerobic respiration I (cytochrome c) (12 reactions)
- aerobic respiration II (cytochrome c) (yeast) (11 reactions)
- aerobic respiration III (alternative oxidase pathway) (11 reactions)
- all-trans-farnesol biosynthesis (4 reactions)
- ammonia oxidation I (aerobic) (3 reactions)
- ammonia oxidation II (anaerobic) (5 reactions)
- ammonia oxidation IV (autotrophic ammonia oxidizers) (4 reactions)
- anaerobic energy metabolism (invertebrates, cytosol) (8 reactions)
- anaerobic energy metabolism (invertebrates, mitochondrial) (11 reactions)
- arsenate reduction (respiratory) (1 reactions)
- arsenite oxidation I (respiratory) (4 reactions)
- arsenite oxidation II (respiratory) (2 reactions)
- ATP biosynthesis (1 reactions)
- benzoate degradation II (aerobic and anaerobic) (1 reactions)
- benzoate fermentation (to acetate and cyclohexane carboxylate) (21 reactions)
- benzoyl-CoA degradation II (anaerobic) (8 reactions)
- Bifidobacterium shunt (20 reactions)
- bisabolene biosynthesis (engineered) (7 reactions)
- butanol and isobutanol biosynthesis (engineered) (8 reactions)
- C4 photosynthetic carbon assimilation cycle, NAD-ME type (8 reactions)
- C4 photosynthetic carbon assimilation cycle, NADP-ME type (6 reactions)
- C4 photosynthetic carbon assimilation cycle, PEPCK type (9 reactions)
- Calvin-Benson-Bassham cycle (13 reactions)
- chitin degradation to ethanol (6 reactions)
- chlorate reduction (2 reactions)
- CO2 fixation into oxaloacetate (anaplerotic) (2 reactions)
- crotonate fermentation (to acetate and cyclohexane carboxylate) (19 reactions)
- D-lactate to cytochrome bo oxidase electron transfer (11 reactions)
- D-mannose degradation (1 reactions)
- D-sorbitol biosynthesis I (3 reactions)
- D-sorbitol degradation II (2 reactions)
- dissimilatory sulfate reduction I (to hydrogen sufide)) (4 reactions)
- dissimilatory sulfate reduction II (to thiosulfate) (6 reactions)
- Entner-Doudoroff pathway I (11 reactions)
- Entner-Doudoroff pathway II (non-phosphorylative) (14 reactions)
- Entner-Doudoroff pathway III (semi-phosphorylative) (12 reactions)
- Entner-Doudoroff shunt (2 reactions)
- ethanol degradation I (2 reactions)
- ethylene biosynthesis IV (engineered) (3 reactions)
- ethylene biosynthesis V (engineered) (27 reactions)
- ethylene glycol biosynthesis (engineered) (4 reactions)
- ethylmalonyl-CoA pathway (14 reactions)
- farnesene biosynthesis (3 reactions)
- fatty acid β-oxidation II (peroxisome) (17 reactions)
- fermentation to 2-methylbutanoate (6 reactions)
- formaldehyde assimilation II (assimilatory RuMP Cycle) (10 reactions)
- formaldehyde oxidation I (9 reactions)
- formate oxidation to CO2 (1 reactions)
- formate to dimethyl sulfoxide electron transfer (2 reactions)
- formate to nitrite electron transfer (2 reactions)
- formate to trimethylamine N-oxide electron transfer (2 reactions)
- galena oxidation (2 reactions)
- geranyl diphosphate biosynthesis (1 reactions)
- gluconeogenesis I (16 reactions)
- glutaryl-CoA degradation (6 reactions)
- glycerol degradation II (2 reactions)
- glycerol degradation III (2 reactions)
- glycerol degradation to butanol (21 reactions)
- glycerol-3-phosphate shuttle (2 reactions)
- glycerol-3-phosphate to cytochrome bo oxidase electron transfer (11 reactions)
- glycerol-3-phosphate to fumarate electron transfer (2 reactions)
- glycerol-3-phosphate to hydrogen peroxide electron transport (2 reactions)
- glycine biosynthesis I (2 reactions)
- glycine degradation (Stickland reaction) (3 reactions)
- glycolate degradation II (1 reactions)
- Glycolysis (22 reactions)
- glycolysis I (from glucose 6-phosphate) (15 reactions)
- glycolysis II (from fructose 6-phosphate) (12 reactions)
- glycolysis III (from glucose) (14 reactions)
- glycolysis IV (plant cytosol) (11 reactions)
- glycolysis V (Pyrococcus) (14 reactions)
- glyoxylate cycle (6 reactions)
- heterolactic fermentation (25 reactions)
- hexitol fermentation to lactate, formate, ethanol and acetate (21 reactions)
- homolactic fermentation (15 reactions)
- hydrogen oxidation I (aerobic) (1 reactions)
- hydrogen oxidation II (aerobic, NAD) (1 reactions)
- hydrogen oxidation III (anaerobic, NADP) (1 reactions)
- hydrogen production I (1 reactions)
- hydrogen production II (1 reactions)
- hydrogen production III (2 reactions)
- hydrogen production IV (1 reactions)
- hydrogen production V (2 reactions)
- hydrogen production VI (4 reactions)
- hydrogen production VIII (2 reactions)
- hydrogen to dimethyl sulfoxide electron transfer (2 reactions)
- hydrogen to fumarate electron transfer (2 reactions)
- hydrogen to trimethylamine N-oxide electron transfer (2 reactions)
- isopropanol biosynthesis (engineered) (7 reactions)
- ketogenesis (6 reactions)
- ketolysis (4 reactions)
- L-alanine biosynthesis II (1 reactions)
- L-alanine degradation II (to D-lactate) (3 reactions)
- L-alanine degradation III (1 reactions)
- L-alanine fermentation to propanoate and acetate (12 reactions)
- L-aspartate biosynthesis (1 reactions)
- L-aspartate degradation I (1 reactions)
- L-aspartate degradation II (2 reactions)
- L-glutamate biosynthesis III (1 reactions)
- L-glutamate degradation I (1 reactions)
- L-glutamate degradation V (via hydroxyglutarate) (12 reactions)
- L-glutamate degradation VI (to pyruvate) (4 reactions)
- L-glutamate degradation VII (to butanoate) (15 reactions)
- L-glutamate degradation VIII (to propanoate) (12 reactions)
- L-lysine fermentation to acetate and butanoate (11 reactions)
- L-malate degradation II (1 reactions)
- L-serine degradation (3 reactions)
- lactate biosynthesis (archaea) (5 reactions)
- long chain fatty acid ester synthesis (engineered) (14 reactions)
- long-chain fatty acid activation (7 reactions)
- mannitol biosynthesis (1 reactions)
- mannitol degradation I (1 reactions)
- meso-butanediol biosynthesis I (1 reactions)
- meso-butanediol biosynthesis II (1 reactions)
- Methanogenesis (51 reactions)
- methanogenesis from acetate (9 reactions)
- methanogenesis from dimethylamine (4 reactions)
- methanogenesis from dimethylsulfide (4 reactions)
- methanogenesis from H2 and CO2 (9 reactions)
- methanogenesis from methanethiol (4 reactions)
- methanogenesis from methanol (4 reactions)
- methanogenesis from methylamine (4 reactions)
- methanogenesis from methylthiopropanoate (4 reactions)
- methanogenesis from tetramethylammonium (4 reactions)
- methanogenesis from trimethylamine (4 reactions)
- methyl ketone biosynthesis (engineered) (19 reactions)
- methyl-coenzyme M oxidation to CO2 (7 reactions)
- methyl-coenzyme M reduction to methane (1 reactions)
- methylaspartate cycle (20 reactions)
- mixed acid fermentation (17 reactions)
- monoterpene biosynthesis (10 reactions)
- NADH repair (4 reactions)
- NADH to cytochrome bd oxidase electron transfer I (9 reactions)
- NADH to cytochrome bd oxidase electron transfer II (8 reactions)
- NADH to cytochrome bo oxidase electron transfer I (9 reactions)
- NADH to cytochrome bo oxidase electron transfer II (8 reactions)
- NADH to dimethyl sulfoxide electron transfer (3 reactions)
- NADH to fumarate electron transfer (3 reactions)
- NADH to hydrogen peroxide electron transfer (3 reactions)
- NADH to trimethylamine N-oxide electron transfer (3 reactions)
- nitrate reduction I (denitrification) (10 reactions)
- nitrate reduction III (dissimilatory) (2 reactions)
- nitrate reduction IV (dissimilatory) (3 reactions)
- nitrate reduction IX (dissimilatory) (2 reactions)
- nitrate reduction VII (denitrification) (10 reactions)
- nitrate reduction VIII (dissimilatory) (3 reactions)
- nitrate reduction VIIIb (dissimilatory) (5 reactions)
- nitrate reduction X (dissimilatory, periplasmic) (10 reactions)
- nitrifier denitrification (7 reactions)
- nitrite oxidation (2 reactions)
- Other (11 reactions)
- oxygenic photosynthesis (19 reactions)
- partial TCA cycle (obligate autotrophs) (11 reactions)
- pentose phosphate pathway (10 reactions)
- pentose phosphate pathway (non-oxidative branch) (6 reactions)
- pentose phosphate pathway (oxidative branch) I (4 reactions)
- pentose phosphate pathway (oxidative branch) II (2 reactions)
- pentose phosphate pathway (partial) (3 reactions)
- perchlorate reduction (3 reactions)
- photorespiration (11 reactions)
- photosynthesis light reactions (6 reactions)
- proline to cytochrome bo oxidase electron transfer (5 reactions)
- propanoyl CoA degradation I (4 reactions)
- purine nucleobases degradation I (anaerobic) (24 reactions)
- purine nucleobases degradation II (anaerobic) (33 reactions)
- pyruvate decarboxylation to acetyl CoA (3 reactions)
- pyruvate fermentation to (R)-acetoin I (3 reactions)
- pyruvate fermentation to (R)-acetoin II (2 reactions)
- pyruvate fermentation to (S)-acetoin (3 reactions)
- pyruvate fermentation to acetate and alanine (4 reactions)
- pyruvate fermentation to acetate and lactate I (4 reactions)
- pyruvate fermentation to acetate and lactate II (5 reactions)
- pyruvate fermentation to acetate I (4 reactions)
- pyruvate fermentation to acetate II (3 reactions)
- pyruvate fermentation to acetate III (3 reactions)
- pyruvate fermentation to acetate IV (3 reactions)
- pyruvate fermentation to acetate V (3 reactions)
- pyruvate fermentation to acetate VI (4 reactions)
- pyruvate fermentation to acetate VII (4 reactions)
- pyruvate fermentation to acetate VIII (2 reactions)
- pyruvate fermentation to acetoin III (3 reactions)
- pyruvate fermentation to acetone (8 reactions)
- pyruvate fermentation to butanoate (9 reactions)
- pyruvate fermentation to butanol I (12 reactions)
- pyruvate fermentation to butanol II (engineered) (9 reactions)
- pyruvate fermentation to ethanol I (3 reactions)
- pyruvate fermentation to ethanol II (2 reactions)
- pyruvate fermentation to ethanol III (4 reactions)
- pyruvate fermentation to hexanol (engineered) (15 reactions)
- pyruvate fermentation to isobutanol (engineered) (7 reactions)
- pyruvate fermentation to lactate (1 reactions)
- pyruvate fermentation to opines (5 reactions)
- pyruvate fermentation to propanoate I (8 reactions)
- pyruvate fermentation to propanoate II (acrylate pathway) (5 reactions)
- pyruvate to cytochrome bd oxidase electron transfer (8 reactions)
- pyruvate to cytochrome bo oxidase electron transfer (8 reactions)
- reductive monocarboxylic acid cycle (3 reactions)
- reductive TCA cycle I (14 reactions)
- Rubisco shunt (12 reactions)
- sedoheptulose bisphosphate bypass (2 reactions)
- succinate fermentation to butanoate (8 reactions)
- succinate to cytochrome bd oxidase electron transfer (8 reactions)
- succinate to cytochrome bo oxidase electron transfer (8 reactions)
- sulfide oxidation I (sulfide-quinone reductase) (1 reactions)
- sulfide oxidation III (persulfide dioxygenase) (4 reactions)
- sulfite oxidation I (1 reactions)
- sulfite oxidation III (2 reactions)
- sulfite oxidation V (SoeABC) (1 reactions)
- sulfur disproportionation I (anaerobic) (2 reactions)
- sulfur oxidation I (aerobic) (3 reactions)
- sulfur oxidation II (Fe+3-dependent) (2 reactions)
- superpathway of (R,R)-butanediol biosynthesis (6 reactions)
- superpathway of 2,3-butanediol biosynthesis (10 reactions)
- superpathway of acetate utilization and formation (3 reactions)
- superpathway of acetyl-CoA biosynthesis (4 reactions)
- superpathway of anaerobic energy metabolism (invertebrates) (19 reactions)
- superpathway of Clostridium acetobutylicum acidogenic and solventogenic fermentation (22 reactions)
- superpathway of Clostridium acetobutylicum acidogenic fermentation (11 reactions)
- superpathway of Clostridium acetobutylicum solventogenic fermentation (18 reactions)
- superpathway of cytosolic glycolysis (plants), pyruvate dehydrogenase and TCA cycle (23 reactions)
- superpathway of fermentation (Chlamydomonas reinhardtii) (11 reactions)
- superpathway of glycerol degradation to 1,3-propanediol (4 reactions)
- superpathway of glycolysis and the Entner-Doudoroff pathway (20 reactions)
- superpathway of glycolysis, pyruvate dehydrogenase, TCA, and glyoxylate bypass (36 reactions)
- superpathway of glyoxylate bypass and TCA (20 reactions)
- superpathway of glyoxylate cycle and fatty acid degradation (26 reactions)
- superpathway of hydrogen production (3 reactions)
- superpathway of methanogenesis (35 reactions)
- superpathway of photosynthetic hydrogen production (11 reactions)
- superpathway of sulfide oxidation (Starkeya novella) (5 reactions)
- superpathway of sulfur metabolism (Desulfocapsa sulfoexigens) (6 reactions)
- superpathway of tetrathionate reduction (Salmonella typhimurium) (5 reactions)
- superpathway of thiosulfate metabolism (Desulfovibrio sulfodismutans) (5 reactions)
- TCA cycle (39 reactions)
- TCA cycle I (prokaryotic) (18 reactions)
- TCA cycle II (plants and fungi) (9 reactions)
- TCA cycle III (animals) (14 reactions)
- TCA cycle IV (2-oxoglutarate decarboxylase) (11 reactions)
- TCA cycle V (2-oxoglutarate:ferredoxin oxidoreductase) (12 reactions)
- TCA cycle VII (acetate-producers) (17 reactions)
- TCA cycle VIII (helicobacter) (9 reactions)
- tetrathionate oxidation (1 reactions)
- tetrathionate reduction I (to thiosulfate) (2 reactions)
- thiosulfate disproportionation I (thiol-dependent) (1 reactions)
- thiosulfate disproportionation II (cytochrome) (2 reactions)
- thiosulfate disproportionation III (quinone) (1 reactions)
- thiosulfate oxidation I (to tetrathionate) (1 reactions)
- thiosulfate oxidation II (via tetrathionate) (12 reactions)
- trans, trans-farnesyl diphosphate biosynthesis (3 reactions)